Phosphorylated pheromone a factor receptor (Pheromone a factor receptor, STE3, UniProt P06783)

Organism: Saccharomyces cerevisiae S288C
Modifications: Phosphate on STE3

Function:
Receptor for a factor pheromone; couples to MAP kinase cascade to mediate pheromone response; transcribed in alpha cells and required for mating by alpha cells, ligand bound receptors endocytosed and recycled to the plasma membrane; GPCR. - SGD

Regulation:
Casein kinase I homolog 1 inhibits (-) Phosphorylated pheromone a factor receptor
Casein kinase I homolog 2 inhibits (-) Phosphorylated pheromone a factor receptor